# MAPK12 (mitogen-activated protein kinase 12)

Organism: Homo sapiens
Source: iPTMnet

Substrates (phosphorylation sites) (21):
- TOP2A (DNA topoisomerase II alpha): S1525 (neXtProt); PMID 21878638
- HTRA2 (HtrA serine peptidase 2): S142 (neXtProt); PMID 17906618
- MAPT (microtubule associated protein tau): S144 (HPRD); S231 (HPRD); T123 (HPRD); T147 (HPRD); T173 (HPRD); S262 (HPRD); S202 (HPRD); S320 (HPRD); T181 (HPRD); T205 (HPRD); T231 (HPRD); S202 (neXtProt); S235 (neXtProt); S396 (neXtProt); S404 (neXtProt); S422 (neXtProt); T153 (neXtProt); T205 (neXtProt); T50 (neXtProt); T69 (neXtProt); PMID 12226093, 12387894, 1330687, 19413330, 19415658, 7566346, 9199504, 9565682, 9771888, 9832145, 11104762, 11181841 and 12 more
- DLG4 (discs large MAGUK scaffold protein 4): S290 (neXtProt); T287 (neXtProt); PMID 14741046
- NFATC4 (nuclear factor of activated T cells 4): S168 (neXtProt); S170 (neXtProt); PMID 11997522
- SH3BP5 (SH3 domain binding protein 5): S351 (HPRD); S421 (HPRD); S194 (HPRD); S264 (HPRD); S351 (neXtProt); PMID 15158451, 16964243, 18669648, 19413330, 20068231
- UBXN1 (UBX domain protein 1): S200 (UniProt); PMID 15362974
- HSF1 (heat shock transcription factor 1): S326 (UniProt); PMID 15760475
- MYOD1 (myogenic differentiation 1): S200 (neXtProt); S201 (neXtProt); PMID 20026657
- SNTA1 (syntrophin alpha 1): S193 (HPRD); S201 (HPRD); S193 (neXtProt); S201 (neXtProt); S193 (SIGNOR); S201 (SIGNOR); PMID 10212242, 18669648, 19413330, 20068231
- MAPKAPK5 (MAPK activated protein kinase 5): T182 (neXtProt); PMID 9628874
- CCND3 (cyclin D3): T283 (neXtProt); PMID 15326477
- PTPN3 (protein tyrosine phosphatase non-receptor type 3): S459 (neXtProt); PMID 22730326
- STMN1 (stathmin 1): S25 (neXtProt); PMID 16110469
- CDC25C (cell division cycle 25C): S207 (neXtProt); PMID 14592973
- EEF2K (eukaryotic elongation factor 2 kinase): S396 (HPRD); PMID 12171600
- ATF2 (activating transcription factor 2): S90 (RLIMS-P); T69 (RLIMS-P); T71 (RLIMS-P); T71 (UniProt); PMID 9029150, 12110590
- MAPK12 (mitogen-activated protein kinase 12): S3 (HPRD); S3 (neXtProt); PMID 10567720, 19413330
- RCSD1 (RCSD domain containing 1): S108 (UniProt); PMID 15850461
- KRT8 (keratin 8): S74 (SIGNOR); PMID 11788583
- DLG1 (discs large MAGUK scaffold protein 1): S122 (neXtProt); S158 (neXtProt); S443 (neXtProt); Y447 (neXtProt); PMID 16637659
